triethyl-(beta-4-stilbenoxyethyl)ammonium
Rattus norvegicus, Comparative Toxicogenomics Database, MeSH C118602

Interactions in context:
- triethyl-(beta-4-stilbenoxyethyl)ammonium binds to and results in decreased activity of CHRNA7 protein (PMID 15542623)
- triethyl-(beta-4-stilbenoxyethyl)ammonium inhibits the reaction [Nicotine results in increased expression of FGF2 mRNA] (PMID 22198237)
- [conotoxin AuIB co-treated with triethyl-(beta-4-stilbenoxyethyl)ammonium co-treated with ZM 241385] inhibits the reaction [imidacloprid promotes the reaction [Nicotine results in increased expression of TH mRNA]] (PMID 29246838)
- [conotoxin AuIB co-treated with triethyl-(beta-4-stilbenoxyethyl)ammonium co-treated with ZM 241385] inhibits the reaction [imidacloprid results in increased expression of TH mRNA] (PMID 29246838)
- [conotoxin AuIB co-treated with triethyl-(beta-4-stilbenoxyethyl)ammonium co-treated with ZM 241385] inhibits the reaction [Nicotine results in increased expression of TH mRNA] (PMID 29246838)
- triethyl-(beta-4-stilbenoxyethyl)ammonium inhibits the reaction [Acetylcholine results in increased expression of TH mRNA] (PMID 29246838)
- triethyl-(beta-4-stilbenoxyethyl)ammonium inhibits the reaction [imidacloprid promotes the reaction [Acetylcholine results in increased expression of TH mRNA]] (PMID 29246838)
- triethyl-(beta-4-stilbenoxyethyl)ammonium inhibits the reaction [imidacloprid promotes the reaction [Nicotine results in increased expression of TH mRNA]] (PMID 29246838)
- triethyl-(beta-4-stilbenoxyethyl)ammonium inhibits the reaction [imidacloprid results in increased expression of TH mRNA] (PMID 29246838)
- triethyl-(beta-4-stilbenoxyethyl)ammonium inhibits the reaction [Nicotine results in increased expression of TH mRNA] (PMID 29246838)

Effects on cell and tissue processes:
- EGR1 protein inhibits the reaction [triethyl-(beta-4-stilbenoxyethyl)ammonium inhibits the reaction [Nicotine results in increased angiogenesis]], in Lung, Microvessels, Endothelial Cells, Tumor Cells, Cultured (PMID 22198237)
- triethyl-(beta-4-stilbenoxyethyl)ammonium inhibits the reaction [Nicotine results in increased angiogenesis], in Aorta (PMID 22198237)
- triethyl-(beta-4-stilbenoxyethyl)ammonium inhibits the reaction [Nicotine results in increased angiogenesis], in Retina (PMID 22198237)
